Organism: Homo sapiens

Components:
- MED19 (Mediator of RNA polymerase II transcription subunit 19, UniProt A0JLT2)
- MED7 (Mediator of RNA polymerase II transcription subunit 7, UniProt O43513)
- MED14 (Mediator of RNA polymerase II transcription subunit 14, UniProt O60244)
- MED24 (Mediator of RNA polymerase II transcription subunit 24, UniProt O75448)
- MED6 (Mediator of RNA polymerase II transcription subunit 6, UniProt O75586)
- MED26 (Mediator of RNA polymerase II transcription subunit 26, UniProt O95402)
- MED21 (Mediator of RNA polymerase II transcription subunit 21, UniProt Q13503)
- MED22 (Mediator of RNA polymerase II transcription subunit 22, UniProt Q15528)
- MED1 (Mediator of RNA polymerase II transcription subunit 1, UniProt Q15648)
- MED27 (Mediator of RNA polymerase II transcription subunit 27, UniProt Q6P2C8)
- MED25 (Mediator of RNA polymerase II transcription subunit 25, UniProt Q71SY5)
- MED8 (Mediator of RNA polymerase II transcription subunit 8, UniProt Q96G25)
- MED30 (Mediator of RNA polymerase II transcription subunit 30, UniProt Q96HR3)
- MED15 (Mediator of RNA polymerase II transcription subunit 15, UniProt Q96RN5)
- MED10 (Mediator of RNA polymerase II transcription subunit 10, UniProt Q9BTT4)
- MED18 (Mediator of RNA polymerase II transcription subunit 18, UniProt Q9BUE0)
- MED28 (Mediator of RNA polymerase II transcription subunit 28, UniProt Q9H204)
- MED20 (Mediator of RNA polymerase II transcription subunit 20, UniProt Q9H944)
- MED4 (Mediator of RNA polymerase II transcription subunit 4, UniProt Q9NPJ6)
- MED17 (Mediator of RNA polymerase II transcription subunit 17, UniProt Q9NVC6)
- MED9 (Mediator of RNA polymerase II transcription subunit 9, UniProt Q9NWA0)
- MED29 (Mediator of RNA polymerase II transcription subunit 29, UniProt Q9NX70)
- MED11 (Mediator of RNA polymerase II transcription subunit 11, UniProt Q9P086)
- MED23 (Mediator of RNA polymerase II transcription subunit 23, UniProt Q9ULK4)
- MED16 (Mediator of RNA polymerase II transcription subunit 16, UniProt Q9Y2X0)
- MED31 (Mediator of RNA polymerase II transcription subunit 31, UniProt Q9Y3C7)

EMDB maps: 2635
Evidence: physical interaction evidence used in manual assertion (ECO:0000353); intact:EBI-9694525
References: PMID 35725906

Complex: Core mediator complex
Complex Portal accession: CPX-3227
Also called: L-mediator; Trap complex

Plays an essential role in gene expression regulation by acting as a bridge between DNA-binding transcription factors and the RNA polymerase II (RNAPII) transcription machinery, serving as a central scaffold within the pre-initiation complex. The Mediator complex is also targeted by sequence-specific, DNA-binding transcription factors and appears to regulate RNAPII at both the initiation and elongation stages of transcription. The Mediator complex, having a compact conformation in its free form, is recruited to promoters by direct interactions with regulatory proteins and unfolds to an extended conformation and partially surrounds RNAPII specifically interacting with the unphosphorylated form of its C-terminal domain. The Mediator complex dissociates from the RNA polymerase II holoenzyme and stays at the promoter when transcriptional elongation begins. Reversibly associates with the CKM complex (CPX-3232, CPX-3263). Mediator lacking the CKM complex has a stimulatory effect on basal transcription. In contrast, Mediator containing the sub-complex represses basal transcription.

Properties: Molecular weight = >1 MDa. Organized into three sub-modules, termed Head, Middle and Tail which form self-contained segments of the Mediator structure connected by relatively small interfaces. The Mediator head module contains MED6, MED8, MED11, MED17, MED18, MED20, MED22, MED27, MED28, MED29 AND MED30 the middle module contains MED1, MED4, MED7, MED9, MED10, MED19,MED21, MED26 AND MED31, and the tail module contains MED23, MED24, MED25, MED14, MED15 and MED16. Interaction with RNAPII requires large conformational rearrangements made possible by changes at the module interfaces.

Gene Ontology: core mediator complex (GO:0070847); nucleus (GO:0005634); positive regulation of transcription elongation from RNA polymerase II promoter (GO:0032968); RNA polymerase II transcriptional preinitiation complex assembly (GO:0051123); positive regulation of transcription initiation from RNA polymerase II promoter (GO:0060261); transcription coactivator activity (GO:0003713)